Reaction: (11Z)-eicosenoyl-CoA + O2 = (2E,11Z)-eicosadienoyl-CoA + H2O2
Mass and charge balanced.
Compounds:
- (11Z)-eicosenoyl-CoA (MNXM1103876; chebi:74069), C41H68N7O17P3S, charge -4, SMILES CCCCCCCC/C=C\CCCCCCCCCC(=O)SCCNC(=O)CCNC(=O)[C@H](O)C(C)(C)COP(=O)([O-])OP(=O)([O-])OC[C@H]1O[C@@H](N2C=NC3=C2N=CN=C3N)[C@H](O)[C@@H]1OP(=O)([O-])[O-]
- O2 (MNXM735438; chebi:15379), O2, charge 0, SMILES O=O
- (2E,11Z)-eicosadienoyl-CoA (MNXM145820; chebi:76388), C41H66N7O17P3S, charge -4, SMILES CCCCCCCC/C=C\CCCCCCC/C=C/C(=O)SCCNC(=O)CCNC(=O)[C@H](O)C(C)(C)COP(=O)([O-])OP(=O)([O-])OC[C@H]1O[C@@H](N2C=NC3=C2N=CN=C3N)[C@H](O)[C@@H]1OP(=O)([O-])[O-]
- H2O2 (MNXM732620; chebi:16240), H2O2, charge 0, SMILES [H]OO[H]

The same reaction in each source database:
- BiGG: Hydrogen peroxide + Trans,cis-2,11-eicosadienoyl-CoA = O2 O2 + 11-cis-eicosenoyl-CoA
- VMH: O2 + 11-cis-eicosenoyl-CoA => Hydrogen peroxide + trans,cis-2,11-eicosadienoyl-CoA

Names: Acyl Coenzyme A Oxidase

Source identifiers: BiGG HMR_3338, VMH HMR_3338
MetaNetX MNXR158678
